emodin + S-adenosyl-L-methionine = physcion + S-adenosyl-L-homocysteine
Rhea reaction RHEA:76767

Participants:
- emodin [emodin(1−)]: CHEBI:77659; formula C15H9O5, charge -1; SMILES Cc1cc(O)c2c(c1)C(=O)c1cc([O-])cc(O)c1C2=O
- S-adenosyl-L-methionine [S-adenosyl-L-methionine zwitterion]: CHEBI:59789; formula C15H23N6O5S, charge 1; SMILES C[S+](CC[C@H]([NH3+])C(=O)[O-])C[C@H]1O[C@@H](n2cnc3c(N)ncnc32)[C@H](O)[C@@H]1O
- physcion: CHEBI:38167; formula C16H12O5, charge 0; SMILES COc1cc(O)c2c(c1)C(=O)c1cc(C)cc(O)c1C2=O
- S-adenosyl-L-homocysteine [S-adenosyl-L-homocysteine zwitterion]: CHEBI:57856; formula C14H20N6O5S, charge 0; SMILES Nc1ncnc2c1ncn2[C@@H]1O[C@H](CSCC[C@H]([NH3+])C(=O)[O-])[C@@H](O)[C@H]1O
Reaction SMILES (left to right): CC1=CC2=C(C(=O)C3=C(C=C([O-])C=C3O)C2=O)C(O)=C1.C[S+](CC[C@H]([NH3+])C(=O)[O-])C[C@H]1O[C@@H](N2C=NC3=C2N=CN=C3N)[C@H](O)[C@@H]1O>>COC1=CC2=C(C(=O)C3=C(O)C=C(C)C=C3C2=O)C(O)=C1.NC1=NC=NC2=C1N=CN2[C@@H]1O[C@H](CSCC[C@H]([NH3+])C(=O)[O-])[C@@H](O)[C@H]1O
Status: approved, chemically balanced.

Enzymes curated in Swiss-Prot (1 proteins, 1 organisms):
- Aspergillus chevalieri (Eurotium chevalieri): AcOMT, Physcion biosynthesis cluster O-methyltransferase (A0A7R7ZLE4; physiological direction left-to-right; experimental; PMID:36648527)

Literature: PMID:36648527
